Organism: Pseudomonas paraeruginosa PA7
EC: 1.2.1.41
Copies in the complex: 4

Reactions catalysed:
L-Glutamic acid 5-phosphate + Hydrogen Ion + NADPH => L-Glutamic γ-semialdehyde + NADP + Phosphate

Function:
Catalyzes the NADPH-dependent reduction of L-glutamate 5-phosphate into L-glutamate 5-semialdehyde and phosphate. The product spontaneously undergoes cyclization to form 1-pyrroline-5-carboxylate.

Enzyme or complex: glutamate-5-semialdehyde dehydrogenase (Gamma-glutamyl phosphate reductase, proA, UniProt A6V0A3)